Organism: Burkholderia pseudomallei (strain K96243)

Member: D-alanine--D-alanine ligase, gene ddl (BPSL3023), UniProt Q63QJ9, EC 6.3.2.4
  2 D-alanine + ATP = D-alanyl-D-alanine + ADP + phosphate + H(+) [RHEA:11224]
  Cofactors: Mg(2+), Mn(2+)
  Location: Cytoplasm
  Function: Cell wall formation.
  Evidence for the pathway: by sequence model
Member: Phospho-N-acetylmuramoyl-pentapeptide-transferase, gene mraY (BPSL3028), UniProt Q63QJ4, EC 2.7.8.13
  UDP-N-acetyl-alpha-D-muramoyl-L-alanyl-gamma-D-glutamyl-meso-2,6-diaminopimeloyl-D-alanyl-D-alanine + di-trans,octa-cis-undecaprenyl phosphate = di-trans,octa-cis-undecaprenyl diphospho-N-acetyl-alpha-D-muramoyl-L-alanyl-D-glutamyl-meso-2,6-diaminopimeloyl-D-alanyl-D-alanine + UMP [RHEA:28386]
  Cofactors: Mg(2+)
  Location: Cell inner membrane; Multi-pass membrane protein
  Function: Catalyzes the initial step of the lipid cycle reactions in the biosynthesis of the cell wall peptidoglycan: transfers peptidoglycan precursor phospho-MurNAc-pentapeptide from UDP-MurNAc-pentapeptide onto the lipid carrier undecaprenyl phosphate, yielding undecaprenyl-pyrophosphoryl-MurNAc-pentapeptide, known as lipid I.
  Evidence for the pathway: by sequence model
Member: Biosynthetic peptidoglycan transglycosylase, gene mtgA (BPSL2975), UniProt Q63QP9, EC 2.4.99.28
  [GlcNAc-(1->4)-Mur2Ac(oyl-L-Ala-gamma-D-Glu-L-Lys-D-Ala-D-Ala)](n)-di-trans,octa-cis-undecaprenyl diphosphate + beta-D-GlcNAc-(1->4)-Mur2Ac(oyl-L-Ala-gamma-D-Glu-L-Lys-D-Ala-D-Ala)-di-trans,octa-cis-undecaprenyl diphosphate = [GlcNAc-(1->4)-Mur2Ac(oyl-L-Ala-gamma-D-Glu-L-Lys-D-Ala-D-Ala)](n+1)-di-trans,octa-cis-undecaprenyl diphosphate + di-trans,octa-cis-undecaprenyl diphosphate + H(+) [RHEA:23708]
  Location: Cell inner membrane; Single-pass membrane protein
  Function: Peptidoglycan polymerase that catalyzes glycan chain elongation from lipid-linked precursors.
  Evidence for the pathway: by sequence model
Member: UDP-N-acetylglucosamine 1-carboxyvinyltransferase, gene murA (BPSL3141), UniProt Q63Q84, EC 2.5.1.7
  phosphoenolpyruvate + UDP-N-acetyl-alpha-D-glucosamine = UDP-N-acetyl-3-O-(1-carboxyvinyl)-alpha-D-glucosamine + phosphate [RHEA:18681]
  Location: Cytoplasm
  Function: Cell wall formation. Adds enolpyruvyl to UDP-N-acetylglucosamine.
  Evidence for the pathway: by sequence model
Member: UDP-N-acetylenolpyruvoylglucosamine reductase, gene murB (BPSL0868), UniProt Q63WM3, EC 1.3.1.98
  UDP-N-acetyl-alpha-D-muramate + NADP(+) = UDP-N-acetyl-3-O-(1-carboxyvinyl)-alpha-D-glucosamine + NADPH + H(+) [RHEA:12248]
  Cofactors: FAD
  Location: Cytoplasm
  Evidence for the pathway: by sequence model
Member: UDP-N-acetylmuramate--L-alanine ligase, gene murC (BPSL3024), UniProt Q63QJ8, EC 6.3.2.8
  UDP-N-acetyl-alpha-D-muramate + L-alanine + ATP = UDP-N-acetyl-alpha-D-muramoyl-L-alanine + ADP + phosphate + H(+) [RHEA:23372]
  Location: Cytoplasm
  Evidence for the pathway: by sequence model
Member: UDP-N-acetylmuramoylalanine--D-glutamate ligase, gene murD (BPSL3027), UniProt Q63QJ5, EC 6.3.2.9
  UDP-N-acetyl-alpha-D-muramoyl-L-alanine + D-glutamate + ATP = UDP-N-acetyl-alpha-D-muramoyl-L-alanyl-D-glutamate + ADP + phosphate + H(+) [RHEA:16429]
  Location: Cytoplasm
  Evidence for the pathway: by sequence model
Member: UDP-N-acetylglucosamine--N-acetylmuramyl-(pentapeptide) pyrophosphoryl-undecaprenol N-acetylglucosamine transferase, gene murG (BPSL3025), UniProt Q63QJ7, EC 2.4.1.227
  di-trans,octa-cis-undecaprenyl diphospho-N-acetyl-alpha-D-muramoyl-L-alanyl-D-glutamyl-meso-2,6-diaminopimeloyl-D-alanyl-D-alanine + UDP-N-acetyl-alpha-D-glucosamine = di-trans,octa-cis-undecaprenyl diphospho-[N-acetyl-alpha-D-glucosaminyl-(1->4)]-N-acetyl-alpha-D-muramoyl-L-alanyl-D-glutamyl-meso-2,6-diaminopimeloyl-D-alanyl-D-alanine + UDP + H(+) [RHEA:31227]
  Location: Cell inner membrane; Peripheral membrane protein; Cytoplasmic side
  Evidence for the pathway: by sequence model

Pathway: peptidoglycan biosynthesis (cell wall biogenesis) in Burkholderia pseudomallei (strain K96243).
